A compound

Properties:
Formula: C10H13NO
Exact mass: 163.0997
Mol weight: 163.22

Reactions:
Ephedrine + NAD+ <=> this compound + NADH + H+ (R03614, EC 1.5.1.18)

Pathways:
Biosynthesis of various alkaloids (map00996)
Metabolic pathways (map01100)
Biosynthesis of secondary metabolites (map01110)

The compound described above: (R)-2-Methylimino-1-phenylpropan-1-ol
KEGG compound C04351

Cross-references:
PubChem: 7000
ChEBI: 16825
J-GLOBAL: J2.750.203B
